Pathway: D-galactose 6-phosphate degradation
Organism: Staphylococcus aureus (strain bovine RF122 / ET3-1)

Class: Carbohydrate metabolism

Sub-pathway: D-tagatose 6-phosphate from D-galactose 6-phosphate
Step 1 of 1: Galactose-6-phosphate isomerase subunit LacA, gene lacA (SAB2076c), UniProt Q2YYJ3, EC 5.3.1.26
  aldehydo-D-galactose 6-phosphate = keto-D-tagatose 6-phosphate [RHEA:13033]
  Evidence for the pathway: by sequence model
Step 1 of 1: Galactose-6-phosphate isomerase subunit LacB, gene lacB (SAB2075c), UniProt Q2YYJ4, EC 5.3.1.26
  aldehydo-D-galactose 6-phosphate = keto-D-tagatose 6-phosphate [RHEA:13033]
  Evidence for the pathway: by sequence model
